cuminaldehyde
Homo sapiens, Comparative Toxicogenomics Database, MeSH C007165

Effects on cell and tissue processes:
- cuminaldehyde results in decreased cellular metabolic process, in Dermis, Fibroblasts, Cell Line (PMID 33186599)
- [Air Pollutants affects regulation of metabolic process] which affects the abundance of cuminaldehyde, in Serum, Feces (PMID 38123012)
